Kulyashov2020 - Genome-Scale Metabolic Model for Geobacillus icigianus (BioModels BIOMD0000001091): Citrate cycle (TCA cycle)
Organism: Geobacillus icigianus
17 reactions and 28 genes.
The model assigns no subsystems; reactions are grouped by the KEGG pathway of their KEGG reaction, so a group may be only a fragment of its pathway.

1. (S)-malate:NAD+ oxidoreductase (MDH), EC 1.1.1.37, 1.1.1.299
   L-Malate + NAD <-> H+ + NADH + Oxaloacetate  (cytosol)
   Genes: (KFX36753.1 and KFX34219.1 and KFX31345.1 and EP10_07275) or (KFX36753.1 and KFX34219.1 and KFX31345.1 and EP10_07275)
   Rhea 21435; KEGG R00342; MetaNetX MNXR101439

2. ATP:oxaloacetate carboxy-lyase (transphosphorylating;phosphoenolpyruvate-forming) (PPCK), EC 4.1.1.49
   ATP + Oxaloacetate -> ADP + CO2 + Phosphoenolpyruvate  (cytosol)
   Genes: EP10_09915
   Rhea 18618, 18620; KEGG R00341; MetaNetX MNXR103099

3. ITP:oxaloacetate carboxy-lyase (adding ITP; phosphoenolpyruvate-forming) (R00726), EC 4.1.1.32
   ITP + Oxaloacetate <-> CO2 + IDP + Phosphoenolpyruvate  (cytosol)
   Genes: KFX36468.1 and EP10_01285
   KEGG R00726; MetaNetX MNXR106653

4. GTP:oxaloacetate carboxy-lyase (adding GTP;phosphoenolpyruvate-forming) (PEPCK_re), EC 4.1.1.32
   GTP + Oxaloacetate -> CO2 + GDP + Phosphoenolpyruvate  (cytosol)
   Genes: KFX36468.1 and EP10_01285
   Rhea 10391; KEGG R00431; MetaNetX MNXR102487

5. acetyl-CoA:oxaloacetate C-acetyltransferase (thioester-hydrolysing) (CS), EC 2.3.3.1, 2.3.3.3, 2.3.3.16, 4.1.3.7
   Acetyl-CoA + H2O + Oxaloacetate -> Citrate + CoA + H+  (cytosol)
   Genes: EP10_07285 or (KFX33300.1 and EP10_09585)
   Rhea 16846, 16848; KEGG R00351; MetaNetX MNXR96920

6. citrate hydro-lyase (cis-aconitate-forming) (ACONTa), EC 4.2.1.3, 4.2.1.4
   Citrate <-> cis-Aconitate + H2O  (cytosol)
   Genes: KFX31511.1 and EP10_15190
   Rhea 10231; KEGG R01325; MetaNetX MNXR95386

7. isocitrate hydro-lyase (cis-aconitate-forming) (ACONTb), EC 4.2.1.3
   Isocitrate <-> cis-Aconitate + H2O  (cytosol)
   Genes: KFX31511.1 and EP10_15190
   Rhea 22147; KEGG R01900; MetaNetX MNXR95387

8. Succinate:CoA ligase (ADP-forming) (SUCOAS), EC 6.2.1.5
   ATP + CoA + Succinate <-> ADP + Phosphate + Succinyl-CoA  (cytosol)
   Genes: EP10_16910 and EP10_16905
   Rhea 17664; KEGG R00405; MetaNetX MNXR104635

9. succinyl-CoA:enzyme N6-(dihydrolipoyl)lysine S-succinyltransferase (AKGDb), EC 2.3.1.61
   Dihydrolipoamide + Succinyl-CoA <-> CoA + S-Succinyldihydrolipoamide  (cytosol)
   Genes: EP10_00330
   Rhea 15216; KEGG R02570; MetaNetX MNXR95656, MNXR107585

10. 3-Carboxy-1-hydroxypropyl-ThPP:lipoamde (R03316), EC 1.2.4.2
   3-Carboxy-1-hydroxypropyl-ThPP + Lipoamide <-> S-Succinyldihydrolipoamide + TPP  (cytosol)
   Genes: EP10_00325
   KEGG R03316; MetaNetX MNXR108089, MNXR105357

11. 2-(alpha-Hydroxyethyl)thiamine diphosphate:lipoamide (R03270), EC 1.2.4.1
   2-Hydroxyethyl-ThPP + Lipoamide <-> S-Acetyldihydrolipoamide + TPP  (cytosol)
   Genes: EP10_14290 and EP10_14295
   KEGG R03270; MetaNetX MNXR108063, MNXR102429

12. acetyl-CoA:enzyme N6-(dihydrolipoyl)lysine S-acetyltransferase (PDHbr), EC 2.3.1.12
   Acetyl-CoA + Dihydrolipoamide <-> S-Acetyldihydrolipoamide + CoA  (cytosol)
   Genes: EP10_14300
   KEGG R02569; MetaNetX MNXR102430, MNXR107584

13. pyruvate:thiamin diphosphate acetaldehydetransferase (decarboxylating) (R00014), EC 1.2.4.1, 2.2.1.6, 4.1.1.1
   H+ + Pyruvate + TPP -> 2-Hydroxyethyl-ThPP + CO2  (cytosol)
   Genes: (EP10_09595 and EP10_09600) or (EP10_14290 and EP10_14295) or (KFX35671.1 and KFX33302.1)
   KEGG R00014; MetaNetX MNXR102428

14. 2-Oxoglutarate:Thiamin diphosphate 2-oxidoreductase(decarboxylating (R00621), EC 1.2.4.2
   2-Oxoglutarate + H+ + TPP -> CO2 + 3-Carboxy-1-hydroxypropyl-ThPP  (cytosol)
   Genes: EP10_00325
   KEGG R00621; MetaNetX MNXR105310

15. (S)-malate hydro-lyase (fumarate-forming) (FUM), EC 4.2.1.2
   L-Malate <-> Fumarate + H2O  (cytosol)
   Genes: EP10_17975 or EP10_08765 or (KFX33490.1 and KFX31029.1)
   Rhea 12463; KEGG R01082; MetaNetX MNXR99705

16. Isocitrate:NADP+ oxidoreductase (IDP3_1), EC 1.1.1.42
   Isocitrate + NADP <-> H+ + NADPH + Oxalosuccinate  (cytosol)
   Genes: EP10_07280
   KEGG R01899; MetaNetX MNXR105340

17. oxalosuccinate carboxy-lyase (2-oxoglutarate-forming) (IDP2_2), EC 1.1.1.42, 4.1.1.-
   H+ + Oxalosuccinate -> 2-Oxoglutarate + CO2  (cytosol)
   Genes: EP10_07280
   Rhea 19384; KEGG R00268; MetaNetX MNXR105305